capB to capE operon
Bacillus subtilis 168, SubtiWiki

Genes in order:
1. capB (BSU_35900): poly-gamma-glutamate synthetase
2. capC (BSU_35890): unknown
3. capA (BSU_35880): gamma-polyglutamate transporter
4. capE (BSU_35870): unknown

Activated by: degU
Sigma factor: sigA
